Htt affects ERK signaling in multiple ways
A novel target for Huntington’s disease: ERK at the crossroads of signaling. László Bodai, et al. Bioessays. ;34(2):142-148. PMC3711381, F3

Htt affects ERK signaling in multiple ways. The ERK cascade potentiates pro-survival mechanisms, i.e. inhibition of apoptosis and transcriptional activation of pro-survival genes, in response to various stimuli. Mutant huntingtin activates the ERK pathway in a cell-autonomous manner but also interferes with both upstream and downstream signaling events. The points at which mutant Htt affects ERK signaling both positively and negatively are indicated.

Candidate Homo sapiens genes, from OCR of the figure and alias matching: BDNF, EGF, HTT
